Text mining of the figure suggests these Homo sapiens genes: GLC1I, UFD1, 100187907, ATF6, BAX, EIF2A, CAPN1, ATF4

Caption: Differential expression of A. millepora homologues of components of the ER protein processing machinery (pathway 04141) after exposure of adult corals to 1 and 24 h of hypo-saline conditions. Colours represent genes (FDR < 0.05) that are up (red) or down-regulated (blue). The systems involved in ER protein processing and ER stress are indicated: glycosylation, ER associated degradation (ERAD), ubiquitin-proteasome system (UPS), and the unfolded protein response (UPR). A complete list of the genes involved in this pathway and log2FC values is provided as Additional file : Table S3. Figure adapted from KEGG pathway database
Paper: Transcriptomic analysis reveals protein homeostasis breakdown in the coral Acropora millepora during hypo-saline stress. Catalina Aguilar, et al. BMC Genomics. 2019;20:148. PMC6381741, F2
Pathway figure: Differential expression of A
